Organism: Dinoroseobacter shibae (strain DSM 16493 / NCIMB 14021 / DFL 12)

Sub-pathway: CoA from (R)-pantothenate
Step 1 of 5: Type III pantothenate kinase, gene coaX (Dshi_1331), UniProt A8LIV9, EC 2.7.1.33
  (R)-pantothenate + ATP = (R)-4'-phosphopantothenate + ADP + H(+) [RHEA:16373]
  Cofactors: NH4(+), K(+)
  Location: Cytoplasm
  Function: Catalyzes the phosphorylation of pantothenate (Pan), the first step in CoA biosynthesis.
  Evidence for the pathway: by sequence model
Step 4 of 5: Phosphopantetheine adenylyltransferase, gene coaD (Dshi_1744), UniProt A8LME1, EC 2.7.7.3
  (R)-4'-phosphopantetheine + ATP + H(+) = 3'-dephospho-CoA + diphosphate [RHEA:19801]
  Cofactors: Mg(2+)
  Location: Cytoplasm
  Function: Reversibly transfers an adenylyl group from ATP to 4'-phosphopantetheine, yielding dephospho-CoA (dPCoA) and pyrophosphate.
  Evidence for the pathway: by sequence model

Pathway: coenzyme A biosynthesis (cofactor biosynthesis) in Dinoroseobacter shibae (strain DSM 16493 / NCIMB 14021 / DFL 12).
